dehydroscoulerine biosynthesis

Source: MetaCyc pathway diagram

Processes:
1. (S)-reticuline + O2 => (S)-scoulerine + H+ + hydrogen peroxide
   catalysed by: berberine bridge enzyme; berberine bridge enzyme [vacuole] (inhibited by o-phenanthroline [vacuole], (S)-coreximine [vacuole], berberine [vacuole], (S)-scoulerine [vacuole], jatrorrhizine [vacuole], diethyldithiocarbamate [vacuole], (S)-norreticuline [vacuole], EDTA [vacuole])
2. 2 O2 + H+ + (S)-scoulerine => 2 hydrogen peroxide + dehydroscoulerine
   catalysed by: berberine bridge enzyme

Identifier: PWY-6337
